Ntrk1 (neurotrophic receptor tyrosine kinase 1)
Rattus norvegicus, PhosphoSitePlus regulatory sites

Protein type: EC 2.7.10.1; KINASE; Kinase, protein; Membrane protein, integral; Oncoprotein; Protein kinase, TK; Protein kinase, tyrosine (receptor)
UniProt: P35739

Modified sites with a known effect (3):
- Y499 phosphorylation: HIMENPQyFSDTCVH | function: molecular association, regulation; enzymatic activity, induced | process: cell differentiation, altered; cell growth, altered | protein binding: SHC3 (induced); SHC2 (induced) | PMID 11238898; 12006576; 8156997
- Y683 phosphorylation: RDIYSTDyYRVGGRT | domain PK_Tyr_Ser-Thr | function: molecular association, regulation; enzymatic activity, induced | process: cell cycle regulation; cytoskeletal reorganization; cell growth, altered | protein binding: DNAJA3 (induced) | PMID 10656690; 14647472; 15753086
- Y684 phosphorylation: DIYSTDYyRVGGRTM | domain PK_Tyr_Ser-Thr | function: molecular association, regulation; enzymatic activity, induced | process: cell cycle regulation; cytoskeletal reorganization; cell growth, altered | protein binding: DNAJA3 (induced) | PMID 10656690; 14647472; 15753086
